Reactions with no subsystem in an organism that the file does not name (part 2 of 3)
Subsystem of Published model iSS724, a genome-scale metabolic model of an organism that the file does not name. It holds 1304 reactions.

427. GCLM
   CYS + GLU + ATP C10H12N5O13P3 => ADP + GC + PI  (cytoplasm)

428. GSS
   GC + GLY + ATP C10H12N5O13P3 => ADP + PI + RGT  (cytoplasm)

429. ADH5a
   FORA + NAD + RGT <=> FGT + NADH  (cytoplasm)

430. GPX5
   H2O2 + 2 RGT <=> OGT  (cytoplasm)

431. GSRb
   NADPH + OGT => NADP + 2 RGT  (cytoplasm)

432. GSRc
   NADP + 2 RGT <=> H + NADPH + OGT  (cytoplasm)

433. GSTA1
   RGT + R => RSGT  (cytoplasm)

434. GGTPb
   RSGT => ALAGLY + GLU  (cytoplasm)

435. ASNS
   ASP + GLN + ATP C10H12N5O13P3 <=> AMP + ASN + GLU + PPi  (cytoplasm)

436. NARS
   ANTRNA + ASN + ATP C10H12N5O13P3 <=> AMP + ASPTRNA + PPi  (cytoplasm)

437. ANTRNA
   ANTRNA + ASN + ATP C10H12N5O13P3 => AMP + ASPTRNA + PPi  (cytoplasm)

438. CADb
   CO2 + GLN + H2O + 2 ATP C10H12N5O13P3 <=> 2 ADP + CAP + GLU + PI  (cytoplasm)

439. CPS1b
   CO2 + H2O + NH3 + 2 ATP C10H12N5O13P3 <=> 2 ADP + CAP + PI  (cytoplasm)

440. HPG43
   GLU + TRNAG + ATP C10H12N5O13P3 <=> AMP + GTRNA + PPi  (cytoplasm)

441. EAAT4
   ASPm + GLU <=> ASP + GLUm  (cytoplasm)

442. ASPAa
   H2O + N-Formyl-L-aspartate <=> ASP + FOUR  (cytoplasm)

443. GAD2
   ASP => CO2 + bALA  (cytoplasm)

444. DARSa
   ASP + ATP C10H12N5O13P3 + tRNA(Asp) <=> AMP + L-Aspartyl-tRNA(Asp) + PPi  (cytoplasm)

445. DARSb
   ANTRNA + ASP + ATP C10H12N5O13P3 <=> AMP + L-Aspartyl-ANTRNA + PPi  (cytoplasm)

446. PAICS
   ASP + CAIR + ATP C10H12N5O13P3 <=> ADP + PI + SAICAR  (cytoplasm)

447. AFMIDa
   Formylanthranilate + H2O <=> AN + FOUR  (cytoplasm)

448. KYNUb
   H2O + KYN <=> ALA + AN  (cytoplasm)

449. KYNUa
   FKYN + H2O <=> ALA + Formylanthranilate  (cytoplasm)

450. AARS
   ALA + ATP C10H12N5O13P3 + tRNA(Ala) <=> AMP + L-Alanyl-tRNA + PPi  (cytoplasm)

451. AFMIDb
   5-Hydroxy-N-FKYN + H2O <=> 5-Hydroxykynurenine + FOUR  (cytoplasm)

452. DDC1
   5-Hydroxykynurenamine + CO2 <=> 5-Hydroxykynurenine  (cytoplasm)

453. GCH12
   FPTP + H2O <=> DPTP + FOUR  (cytoplasm)

454. GCH11
   DPTP <=> DAOP  (cytoplasm)

455. GCH14
   DAOP => AHTD + H2O  (cytoplasm)

456. ALP5
   AHTD => DHP + 3 PI  (cytoplasm)

457. HPG02
   AHTD + PI => DHPP + H2O  (cytoplasm)

458. BLMb
   DHPP => DHP + PI  (cytoplasm)

459. PTS
   AHTD => 3 PI + PTHP  (cytoplasm)

460. SPRb
   H + NADPH + PTHP => LTHP + NADP  (cytoplasm)

461. SPRa
   LTHP + NADPH => NADP + THBO  (cytoplasm)

462. PAHb
   O2 + PHE + THBO <=> DHBO + H2O + TYR  (cytoplasm)

463. HPG38
   DHBO => THBO  (cytoplasm)

464. TH
   O2 + THBO + TYR => DHBO + DHPHE  (cytoplasm)

465. DDC4
   DHPHE => CO2 + Dopamine  (cytoplasm)

466. DBH
   ASC + Dopamine + O2 => DASC + H2O + L-Noradrenaline  (cytoplasm)

467. MAOB8
   H2O + L-Noradrenaline + O2 => DHMALD + H2O2 + NH3  (cytoplasm)

468. PNMT
   L-Noradrenaline + SAM => L-Adrenaline + SAH  (cytoplasm)

469. MAOB10
   H2O + L-Adrenaline + O2 => DHMALD + H2O2 + Methylamine  (cytoplasm)

470. COMT2
   L-Adrenaline + SAM => L-Metanephrine + SAH  (cytoplasm)

471. MAOB9
   H2O + L-Metanephrine + O2 => H2O2 + MHPGA + Methylamine  (cytoplasm)

472. ADH3f
   H2O + MHPGA + NAD => H + MHMD + NADH  (cytoplasm)

473. ADH3g
   H2O + MHPGA + NADP => H + MHMD + NADPH  (cytoplasm)

474. COMT1
   L-Noradrenaline + SAM => L-Normetanephrine + SAH  (cytoplasm)

475. MAOB7
   H2O + L-Normetanephrine + O2 => H2O2 + MHPGA + NH3  (cytoplasm)

476. AOC3f
   Dopamine + H2O + O2 => DHPAA + H2O2 + NH3  (cytoplasm)

477. ADH3j
   DHPAA + H2O + NAD <=> 34DHPA + H + NADH  (cytoplasm)

478. ADH3k
   DHPAA + H2O + NADP <=> 34DHPA + H + NADPH  (cytoplasm)

479. COMT5
   34DHPA + SAM => Homovanillate + SAH  (cytoplasm)

480. COMT6
   Dopamine + SAM => 3-Methoxytyramine + SAH  (cytoplasm)

481. MAOB11
   3-Methoxytyramine + H2O + O2 => H2O2 + MHPAA + NH3  (cytoplasm)

482. ADH3l
   H2O + MHPAA + NAD => H + Homovanillate + NADH  (cytoplasm)

483. ADH3m
   H2O + MHPAA + NADP => H + Homovanillate + NADPH  (cytoplasm)

484. MPDO
   H + NADH + O2 + Tyramine <=> Dopamine + H2O + NAD  (cytoplasm)

485. TPH
   O2 + THBO + TRP => DHBO + HTRP  (cytoplasm)

486. INDO3
   HTRP + O2 <=> 5-Hydroxy-N-FKYN  (cytoplasm)

487. DDC2
   HTRP <=> CO2 + SERT  (cytoplasm)

488. INDO2
   O2 + SERT <=> FHKYN  (cytoplasm)

489. MAOB5
   H2O + O2 + SERT <=> H2O2 + HINAA + NH3  (cytoplasm)

490. ADH2a
   HINAA + NAD => HINAC + NADH  (cytoplasm)

491. PGP2
   HINAC => HINAG  (cytoplasm)

492. AOX1a
   HINAA + O2 => H2O2 + HINAC  (cytoplasm)

493. HRMT1L11
   CH3-R + SERT <=> 5-Methoxytryptamine  (cytoplasm)

494. AANAT
   ACCOA + SERT => ASERT + COA  (cytoplasm)

495. DHPR1
   NAD + THBO => DHBO + NADH  (cytoplasm)

496. TPO3
   Iodine + TYR => HI + ITYR  (cytoplasm)

497. TPO1
   DTYR + H2O2 + ITYR => 2-Aminoacrylate + 2 H2O + Triiodothyronine  (cytoplasm)

498. TPO4
   2 DTYR + H2O2 <=> 2-Aminoacrylate + 2 H2O + ODITYR  (cytoplasm)

499. SULT1C1a
   2-Aminoacrylate + PAPS => L-Cysteate + PAP  (cytoplasm)

500. SULT1A1
   PAPS + Phenol <=> Aryl sulfate + PAP  (cytoplasm)

501. SULT2A2
   Alcohol + PAPS <=> Alkyl sulfate + PAP  (cytoplasm)

502. CHST13
   Chondroitin + PAPS <=> Chondroitin 4-sulfate + PAP  (cytoplasm)

503. HPG22
   PAP => AMP + PI  (cytoplasm)

504. ENPP14
   H2O + PAPS <=> PAP + SLF  (cytoplasm)

505. SUOX
   H2O + H2SO3 + O2 <=> H2O2 + SLF  (cytoplasm)

506. PAPSS1
   SLF + ATP C10H12N5O13P3 => APS + PPi  (cytoplasm)

507. PAPSS2
   APS + ATP C10H12N5O13P3 => ADP + PAPS  (cytoplasm)

508. STE
   EST + PAPS => ESTS + PAP  (cytoplasm)

509. STE1
   ESTS => EST + SLF  (cytoplasm)

510. MITTRA19
   SLF => Hm + SLFm  (cytoplasm)

511. FFEM06
   Hm + NADPHm + TDDCOAm => LCOAm + NADPm  (cytoplasm)

512. FFEM07
   ACCOAm + LCOAm => COAm + OTCOAm  (cytoplasm)

513. FFEM13
   HTDCOAm + NADm <=> NADHm + OTCOAm  (cytoplasm)

514. DLD1
   DLIPOm + NADm <=> LIPOm + NADHm  (cytoplasm)

515. FFEM11
   HHDCOAm + NADm <=> NADHm + OPALCOAm  (cytoplasm)

516. FFEM15
   HDDCOAm + NADm <=> NADHm + ODDCOAm  (cytoplasm)

517. HPG37
   FOLm + NADHm => NADm + THFm  (cytoplasm)

518. ADH2b
   HINAAm + NADm => HINACm + NADHm  (cytoplasm)

519. ADH7e
   IMAAm + NADm => IMACm + NADHm  (cytoplasm)

520. ADHb
   INAAm + NADm => INACm + NADHm  (cytoplasm)

521. ADH3p
   ACALm + NADm => ACm + NADHm  (cytoplasm)

522. MITTRA14
   ACm <=> AC  (cytoplasm)

523. ADH3b
   ACAL + H2O + NADP <=> AC + H + NADPH  (cytoplasm)

524. AHD5c
   BYAm + NADm => BYTm + NADHm  (cytoplasm)

525. ADH7b
   NADm + bAPAm => NADHm + bALAm  (cytoplasm)

526. BCKDHA1
   COA + NADm + OICAP => CO2m + IVCOA + NADHm  (cytoplasm)

527. MITTRA2
   CO2 <=> CO2m  (cytoplasm)

528. BCKDHA2
   COA + NADm + OIVAL => CO2m + IBCOA + NADHm  (cytoplasm)

529. BCKDHA3
   COA + NADm + OMVAL => CO2m + IVCOA + NADHm  (cytoplasm)

530. AASSb
   NADm + SACP => AMASA + GLUm + NADHm  (cytoplasm)

531. GGSDc
   GLUm + atpm => ADPm + GLUPm  (cytoplasm)

532. FACTRA17
   GLU <=> GLUm + Hm  (cytoplasm)

533. FFEM08
   Hm + NADPHm + TDECOAm => NADPm + TCOAm  (cytoplasm)

534. FFBM10
   BACPm + NADPm <=> BEACPm + Hm + NADPHm  (cytoplasm)

535. FFBM09
   HBACPm <=> BEACPm + H2Om  (cytoplasm)

536. FFEM02
   H2Om + PALCOAm => C160m + COAm  (cytoplasm)

537. FFEM10
   HDDCOAm <=> H2Om + TDDCOAm  (cytoplasm)

538. FFEM12
   HHDCOAm <=> H2Om + HDECOAm  (cytoplasm)

539. FFEM14
   HTDCOAm <=> H2Om + TDECOAm  (cytoplasm)

540. FFEM18
   HDCOAm <=> DECOAm + H2Om  (cytoplasm)

541. FFEM24
   DECOAm + Hm + NADPHm => DCOAm + NADPm  (cytoplasm)

542. FFEM16
   ACCOAm + DCOAm => COAm + ODDCOAm  (cytoplasm)

543. FFBM12
   3HDACPm + NADPm <=> Hm + NADPHm + ODACPm  (cytoplasm)

544. FFEM25
   HECOAm + Hm + NADPHm => HCOAm + NADPm  (cytoplasm)

545. FFEM21
   ACCOAm + HCOAm => COAm + OOCOAm  (cytoplasm)

546. FFBM14
   HOACPm + NADPm <=> Hm + NADPHm + OOACPm  (cytoplasm)

547. FFBM15
   3HPACPm + NADPm <=> Hm + NADPHm + OPALACPm  (cytoplasm)

548. FFBM17
   HTDACPm + NADPm <=> Hm + NADPHm + OTACPm  (cytoplasm)

549. FFBM19
   C120ACPm + NADPm <=> Hm + NADPHm + TDDACPm  (cytoplasm)

550. FFBM20
   HHACPm + NADPm <=> Hm + NADPHm + OHACPm  (cytoplasm)

551. FFBM22
   HACPm + NADPm <=> HEACPm + Hm + NADPHm  (cytoplasm)

552. FFBM21
   HHACPm <=> H2Om + HEACPm  (cytoplasm)

553. FFEM20
   HOCOAm <=> H2Om + OECOAm  (cytoplasm)

554. FFEM23
   HHCOAm <=> H2Om + HECOAm  (cytoplasm)

555. FFBM13
   3HDACPm <=> DEACPm + H2Om  (cytoplasm)

556. FFBM24
   C100ACPm + NADPm <=> DEACPm + Hm + NADPHm  (cytoplasm)

557. FFBM23
   NADPm + OACPm <=> Hm + NADPHm + OEACPm  (cytoplasm)

558. FFBM25
   HDDACPm + NADPm <=> Hm + NADPHm + ODDACPm  (cytoplasm)

559. FFBM27
   C140ACPm + NADPm <=> Hm + NADPHm + TDEACPm  (cytoplasm)

560. FFBM28
   C160ACPm + NADPm <=> HDEACPm + Hm + NADPHm  (cytoplasm)

561. FFBM16
   3HPACPm <=> H2Om + HDEACPm  (cytoplasm)

562. FFBM18
   HTDACPm <=> H2Om + TDEACPm  (cytoplasm)

563. FFBM26
   HDDACPm <=> H2Om + TDDACPm  (cytoplasm)

564. FFBM30
   HOACPm <=> H2Om + OEACPm  (cytoplasm)

565. FFBM29
   Hm + NADPHm + OODACPm <=> HODACPm + NADPm  (cytoplasm)

566. HPG36
   FOLm + NADPHm <=> DHFm + NADPm  (cytoplasm)

567. FACTRA10
   OA <=> Hm + OAm  (cytoplasm)

568. FACTRA16
   PYR <=> Hm + PYRm  (cytoplasm)

569. SLC25A15
   Hm + ORN => ORNm  (cytoplasm)

570. SLC25A3
   PI <=> Hm + PIm  (cytoplasm)

571. FACTRA7
   MAL + PIm <=> MALm + PI  (cytoplasm)

572. FACTRA11
   CIT + MALm <=> CITm + MAL  (cytoplasm)

573. ACN
   CITm <=> ICITm  (cytoplasm)

574. FACTRA13
   CIT + ICITm <=> CITm + ICIT  (cytoplasm)

575. FACTRA12
   CIT + PEPm <=> CITm + PEP  (cytoplasm)

576. SLC13A2
   CITm <=> CIT  (cytoplasm)

577. ACO1c
   CIT <=> H2O + cis-Aconitate  (cytoplasm)

578. ACO1b
   ICIT <=> H2O + cis-Aconitate  (cytoplasm)

579. ACO1a
   CIT <=> ICIT  (cytoplasm)

580. IDH2
   ICIT + NADP <=> CO2 + NADPH + OSUC  (cytoplasm)

581. IDH1b
   ICIT + NADP => AKG + CO2 + H + NADPH  (cytoplasm)

582. FACTRA39
   AKGm + OXA <=> AKG + OXAm  (cytoplasm)

583. SLC25A11
   AKGm + MAL <=> AKG + MALm  (cytoplasm)

584. SLC25A11a
   AKGm + SUCC <=> AKG + SUCCm  (cytoplasm)

585. AAST
   ACTACm + SUCCOAm <=> AACCOAm + SUCCm  (cytoplasm)

586. FACTRA6
   MAL + SUCCm <=> MALm + SUCC  (cytoplasm)

587. SLC13A3
   MALm <=> MAL  (cytoplasm)

588. MOD1
   MAL + NADP => CO2 + NADPH + PYR  (cytoplasm)

589. PKM21
   PYR + ATP C10H12N5O13P3 => AMP + PEP + PI  (cytoplasm)

590. PK3
   ADP + PEP => PYR + ATP C10H12N5O13P3  (cytoplasm)

591. PKM22
   GTP + PYR <=> GDP + PEP  (cytoplasm)

592. PKM23
   dGTP + PYR <=> dGDP + PEP  (cytoplasm)

593. RRM2a
   dGDP + H2O + OTHIO <=> GDP + RTHIO  (cytoplasm)

594. RRM1
   ADP + RTHIO => dADP + OTHIO  (cytoplasm)

595. TR3b
   NADPH + OTHIO => NADP + RTHIO  (cytoplasm)

596. RRM1a
   RTHIO + UDP => dUDP + OTHIO  (cytoplasm)

597. UCK19
   dUTP + URI <=> dUDP + UMP  (cytoplasm)

598. UCK29
   CYTD + dUTP <=> CMP + dUDP  (cytoplasm)

599. NMEa
   dUMP + ATP C10H12N5O13P3 <=> ADP + dUDP  (cytoplasm)

600. NME24
   dUDP + ATP C10H12N5O13P3 <=> ADP + dUTP  (cytoplasm)

601. DUTP
   dUTP => dUMP + PPi  (cytoplasm)

602. NT51
   dUMP + H2O => DU + PI  (cytoplasm)

603. PNP8
   DU + PPi => DR1P + URA  (cytoplasm)

604. PNP1
   DIN + H2O + PI <=> DR1P + HYXAN  (cytoplasm)

605. PNP2
   DA + H2O + PI <=> AD + DR1P  (cytoplasm)

606. PNP5
   AD + H2O + R1P <=> ADN + PI  (cytoplasm)

607. ADK
   ADN + ATP C10H12N5O13P3 => ADP + AMP  (cytoplasm)

608. DCKa
   ADN + ATP C10H12N5O13P3 <=> ADP + AMP  (cytoplasm)

609. AHCY
   SAH <=> ADN + HCYS  (cytoplasm)

610. ADAa
   ADN => INS + NH3  (cytoplasm)

611. MTR
   HCYS + MTHF => MET + THF  (cytoplasm)

612. MAT2A
   MET + ATP C10H12N5O13P3 => PI + PPi + SAM  (cytoplasm)

613. MARS2
   MET + ATP C10H12N5O13P3 + tRNA(Met) <=> AMP + MTRNA + PPi  (cytoplasm)

614. CBSa
   HCYS + SER => LLCT  (cytoplasm)

615. CTHc
   LLCT <=> CYS + NH3 + OBUT  (cytoplasm)

616. CBSb
   SER + Sulfide <=> CYS + H2O  (cytoplasm)

617. CTHa
   CYS + H2O <=> H2S + NH3 + PYR  (cytoplasm)

618. CTHb
   H2O + L-Cystine <=> NH3 + PYR + Thiocysteine  (cytoplasm)

619. HPG03
   COA + NAD + PYR => ACCOA + CO2 + NADH  (cytoplasm)

620. HMGCLa
   H3MCOA <=> ACCOA + ACTAC  (cytoplasm)

621. ACACBa
   ACCOA + HCO3- + ATP C10H12N5O13P3 <=> ADP + MALCOA + PI  (cytoplasm)

622. MLYCD
   MALCOA => ACCOA + CO2  (cytoplasm)

623. ACACBb
   ACCOA + CO2 + ATP C10H12N5O13P3 <=> ADP + MALCOA + PI  (cytoplasm)

624. MITTRA38
   MALCOA <=> MALCOAm  (cytoplasm)

625. HPG39
   ACCOA + 2 NADH <=> COA + ETH + 2 NAD  (cytoplasm)

626. ADH1
   ETH + NAD => ACAL + NADH  (cytoplasm)

627. AKR1A4a
   ACAL + NADPH => ETH + NADP  (cytoplasm)

628. MITTRA3
   ETH <=> ETHm  (cytoplasm)

629. ADH3a
   ACAL + NAD => AC + NADH  (cytoplasm)

630. DERA
   DR5P <=> ACAL + T3P1  (cytoplasm)

631. aldO1a
   FDP <=> T3P1 + T3P2  (cytoplasm)

632. AKP2
   T3P2 => GLYN + PI  (cytoplasm)

633. aldO1b
   F1P <=> GLYA + T3P2  (cytoplasm)

634. ADH1a
   GLYT + NADH <=> GLYA + NAD  (cytoplasm)

635. GPAT2
   0.025 C140ACP + 0.165 C160ACP + 0.066 C161ACP + 0.099 C180ACP + 0.559 C181ACP + 0.005 C182ACP + 0.045 C201ACP + 0.018 C202ACP + 0.009 C203ACP + 0.008 C221ACP + T3P2 => ACP + AT3P2  (cytoplasm)

636. AAPR
   AT3P2 + NADPH => AGL3P + NADP  (cytoplasm)

637. AACS
   ACTAC + COA + ATP C10H12N5O13P3 => AACCOA + AMP + PPi  (cytoplasm)

638. MITTRA18
   ACTAC <=> ACTACm  (cytoplasm)

639. CARS
   CYS + ATP C10H12N5O13P3 + tRNA(Cys) <=> AMP + L-Cysteinyl-tRNA(Cys) + PPi  (cytoplasm)

640. PPCSb
   4PPNTO + CYS + ATP C10H12N5O13P3 <=> 4PPNCYS + ADP + PI  (cytoplasm)

641. PPCSa
   4PPNTO + CTP + CYS => 4PPNCYS + CMP + PPi  (cytoplasm)

642. HPG25
   COA + NAD + OBUT => NADH + PROPCOA  (cytoplasm)

643. ACADMa
   ACRCOA <=> PROPCOA  (cytoplasm)

644. ACADMd
   FAD + PROPCOA <=> ACRCOA + FADH2  (cytoplasm)

645. EHHADH7
   HPROPCOA <=> ACRCOA + H2O  (cytoplasm)

646. ACAS1c
   COA + Propinol adenylate <=> AMP + PROPCOA  (cytoplasm)

647. ACAS1b
   COA + PROP + ATP C10H12N5O13P3 <=> AMP + PPi + PROPCOA  (cytoplasm)

648. PCCB
   CO2 + PROPCOA + ATP C10H12N5O13P3 => ADP + MMCOA + PI  (cytoplasm)

649. HPRT3
   AD + PRPP => AMP + PPi  (cytoplasm)

650. FACTRA30
   AD <=> ADm  (cytoplasm)

651. PNP3
   DG + H2O + PI <=> DR1P + GN  (cytoplasm)

652. ECFG1
   DT + PI <=> DR1P + THY  (cytoplasm)

653. DPYDb
   5,6-DihydroTHY + NADP <=> H + NADPH + THY  (cytoplasm)

654. PNP6
   GN + H2O + R1P <=> GSN + PI  (cytoplasm)

655. HPRT2
   GN + PRPP => GMP + PPi  (cytoplasm)

656. GMPR2
   GMP + NADH => IMP + NAD + NH3  (cytoplasm)

657. GUK1a
   GMP + ATP C10H12N5O13P3 <=> ADP + GDP  (cytoplasm)

658. NT58
   GMP + H2O => GSN + PI  (cytoplasm)

659. NUDT5b
   GTRP + H2O <=> GMP + GTP  (cytoplasm)

660. ENTPD22
   GTP + H2O <=> GMP + PPi  (cytoplasm)

661. GDA
   GN => NH3 + XAN  (cytoplasm)

662. XDH1
   NAD + XAN => NADH + URT  (cytoplasm)

663. UOX
   O2 + URT => ATN + CO2 + H2O2  (cytoplasm)

664. XDH2
   O2 + XAN => H2O2 + URT  (cytoplasm)

665. XDH3
   H2O + HYXAN + NAD <=> NADH + XAN  (cytoplasm)

666. XDH4
   H2O + HYXAN + O2 <=> H2O2 + XAN  (cytoplasm)

667. HPRT4
   PRPP + XAN => PPi + XMP  (cytoplasm)

668. HPRT1
   HYXAN + PRPP => IMP + PPi  (cytoplasm)

669. DPYDa
   5,6-Dihydrouracil + NADP <=> H + NADPH + URA  (cytoplasm)

670. UPP
   PI + URI <=> R1P + URA  (cytoplasm)

671. PNP10
   NAC + R1P <=> NAMS + PI  (cytoplasm)

672. AKT1d
   NAMS + ATP C10H12N5O13P3 => ADP + NAMN  (cytoplasm)

673. NMNAT
   NAMN + ATP C10H12N5O13P3 => NAAD + PPi  (cytoplasm)

674. ENPP13
   NAAD => AMP + NAMN  (cytoplasm)

675. NT513
   NAMN => NAMS + PI  (cytoplasm)

676. NADS
   GLN + NAAD + ATP C10H12N5O13P3 => AMP + GLU + NAD + PPi  (cytoplasm)

677. FACTRA18
   GLU + OHm => GLUm  (cytoplasm)

678. PGM2a
   R5P <=> R1P  (cytoplasm)

679. AVDPa
   R5P + URA <=> PURI5P  (cytoplasm)

680. TK1a
   DU + ATP C10H12N5O13P3 => ADP + dUMP  (cytoplasm)

681. UCK16
   dGTP + URI <=> dGDP + UMP  (cytoplasm)

682. UCK26
   CYTD + dGTP <=> CMP + dGDP  (cytoplasm)

683. NME23
   dGDP + ATP C10H12N5O13P3 <=> ADP + dGTP  (cytoplasm)

684. POLA12
   dGTP <=> PPi  (cytoplasm)

685. ENTPD24
   dGTP + H2O <=> dGMP + PPi  (cytoplasm)

686. DGUOK1
   DG + ATP C10H12N5O13P3 <=> ADP + dGMP  (cytoplasm)

687. GUK1b
   dGMP + ATP C10H12N5O13P3 <=> ADP + dGDP  (cytoplasm)

688. NT54
   dGMP + H2O => DG + PI  (cytoplasm)

689. UCK17
   DTTP + URI <=> DTDP + UMP  (cytoplasm)

690. UCK27
   CYTD + DTTP <=> CMP + DTDP  (cytoplasm)

691. NME26
   DTDP + ATP C10H12N5O13P3 <=> ADP + DTTP  (cytoplasm)

692. POLA14
   DTTP <=> PPi  (cytoplasm)

693. ENTPD19
   DTTP => DTDP + PI  (cytoplasm)

694. TMK
   DTMP + ATP C10H12N5O13P3 <=> ADP + DTDP  (cytoplasm)

695. ENTPD20
   DTDP => DTMP + PI  (cytoplasm)

696. NT52
   DTMP + H2O => DT + PI  (cytoplasm)

697. TK1
   DT + ATP C10H12N5O13P3 => ADP + DTMP  (cytoplasm)

698. TMKa
   DT + ATP C10H12N5O13P3 => ADP + DTMP  (cytoplasm)

699. UCK18
   dCTP + URI <=> dCDP + UMP  (cytoplasm)

700. UCK28
   CYTD + dCTP <=> CMP + dCDP  (cytoplasm)

701. UCKc
   dCMP + ATP C10H12N5O13P3 <=> ADP + dCDP  (cytoplasm)

702. AK5c
   dCMP + GTP <=> dCDP + GDP  (cytoplasm)

703. NME25
   dCDP + ATP C10H12N5O13P3 <=> ADP + dCTP  (cytoplasm)

704. POLA13
   dCTP <=> PPi  (cytoplasm)

705. UCKa
   UMP + ATP C10H12N5O13P3 <=> ADP + UDP  (cytoplasm)

706. NT512
   H2O + UMP => PI + URI  (cytoplasm)

707. UCK11
   URI + ATP C10H12N5O13P3 => ADP + UMP  (cytoplasm)

708. UCK12
   GTP + URI => GDP + UMP  (cytoplasm)

709. TXNRD2
   NADPH + OTHIO => NADP + RTHIO  (cytoplasm)

710. RRM2b
   CDP + RTHIO => dCDP + OTHIO  (cytoplasm)

711. PCK1b
   ADP + CO2 + PEP => OA + ATP C10H12N5O13P3  (cytoplasm)

712. PCK1c
   OA + ATP C10H12N5O13P3 => ADP + CO2 + PEP  (cytoplasm)

713. ENO1a
   2PG <=> PEP  (cytoplasm)

714. SLC25A101
   MALm + SLF <=> MAL + SLFm  (cytoplasm)

715. SLC25A102
   MALTm + SLF <=> MALT + SLFm  (cytoplasm)

716. FACTRA9
   MALT + PIm <=> MALTm + PI  (cytoplasm)

717. SLC25A103
   SLF + SUCCm <=> SLFm + SUCC  (cytoplasm)

718. FACTRA8
   PIm + SUCC => PI + SUCCm  (cytoplasm)

719. SLC13A1
   SUCCm <=> SUCC  (cytoplasm)

720. SLC25A3a
   OHm + PI <=> PIm  (cytoplasm)

721. AGXTb
   PYRm + SERm <=> ALAm + HPm  (cytoplasm)

722. PCK1a
   GTPm + OAm => CO2m + GDPm + PEPm  (cytoplasm)

723. MTHFD1
   METHFm + NADPHm => METTHFm + NADPm  (cytoplasm)

724. SHMT1a
   SERm + THFm <=> GLYm + METTHFm  (cytoplasm)

725. DBT3
   GLYm + HPACOA => COAm + HPAG  (cytoplasm)

726. MITTRA9
   GLYm <=> GLY  (cytoplasm)

727. GLYTRNA
   GLTRNA + GLY + ATP C10H12N5O13P3 => AMP + GLYTRNA + PPi  (cytoplasm)

728. GARTa
   GLY + PRAM + ATP C10H12N5O13P3 => ADP + GAR + PI  (cytoplasm)

729. GARc
   FTHF + GAR => FGAR + THF  (cytoplasm)

730. PFAS
   FGAR + GLN + ATP C10H12N5O13P3 => ADP + FGAM + GLU + PI  (cytoplasm)

731. GARTb
   FGAM + ATP C10H12N5O13P3 => ADP + AIR + PI  (cytoplasm)

732. PAICSa
   CAIR <=> AIR + CO2  (cytoplasm)

733. MTHFD2c
   METTHFm + NADm => METHFm + NADHm  (cytoplasm)

734. GSRa
   NADPHm + OGTm => NADPm + 2 RGTm  (cytoplasm)

735. TR3a
   NADPHm + OTHIOm => NADPm + RTHIOm  (cytoplasm)

736. FFEM09
   ACCOAm + TCOAm => COAm + OPALCOAm  (cytoplasm)

737. AVDP
   NADm + PROm => NADHm + P5Cm  (cytoplasm)

738. HPG35
   NADm + THFm => DHFm + NADHm  (cytoplasm)

739. BPNT1
   H2O + PAPS => APS + PI  (cytoplasm)

740. ENPP11
   PAPS => PAT  (cytoplasm)

741. TPO2
   ITYR + Iodine => DTYR + HI  (cytoplasm)

742. TYR6
   O2 + TYR => Dopaquinone + H2O  (cytoplasm)

743. TYR7
   O2 + TYR => DHPHE + H2O  (cytoplasm)

744. TYR2
   3.5 O2 + 2 TYR => CO2 + DHPHE + MEL  (cytoplasm)

745. TYRP1
   DHICA <=> MEL  (cytoplasm)

746. DDC5
   TYR => CO2 + Tyramine  (cytoplasm)

747. AOC3g
   H2O + O2 + Tyramine => H2O2 + HPAA + NH3  (cytoplasm)

748. ADH3n
   H2O + HPAA + NAD <=> 4HPA + H + NADH  (cytoplasm)

749. ADH3o
   H2O + HPAA + NADP <=> 4HPA + H + NADPH  (cytoplasm)

750. YARS
   TYR + ATP C10H12N5O13P3 + tRNA(Tyr) <=> AMP + L-Tyrosyl-tRNA(Tyr) + PPi  (cytoplasm)

751. SLC26A6
   FOUR <=> FORm  (cytoplasm)

752. FACTRA22
   OMVAL <=> OMVALm  (cytoplasm)

753. FACTRA21
   OIVAL <=> OIVALm  (cytoplasm)

754. MITTRA11
   OICAPm <=> OICAP  (cytoplasm)

755. MITTRA12
   PROm <=> PRO  (cytoplasm)

756. PRODH
   FADH2 + PRO => FAD + P5C  (cytoplasm)

757. P5CRa
   NADPH + P5C => NADP + PRO  (cytoplasm)

758. OAT2
   GLUGSAL <=> P5C  (cytoplasm)

759. MITTRA4
   NH3 <=> NH3m  (cytoplasm)

760. FFEM05
   ACCOAm + OCOAm => COAm + ODCOAm  (cytoplasm)

761. MITTRA35
   ACACP <=> ACACPm  (cytoplasm)

762. FFBM03
   C120ACPm + MALACPm => ACPm + CO2m + OTACPm  (cytoplasm)

763. FFBM04
   BACPm + MALACPm => ACPm + CO2m + OHACPm  (cytoplasm)

764. FFBM05
   HACPm + MALACPm => ACPm + CO2m + OOACPm  (cytoplasm)

765. FFBM06
   MALACPm + OACPm => ACPm + CO2m + ODACPm  (cytoplasm)

766. FFBM07
   C100ACPm + MALACPm => ACPm + CO2m + ODDACPm  (cytoplasm)

767. FFBM08
   C140ACPm + MALACPm => ACPm + CO2m + OPALACPm  (cytoplasm)

768. TK2
   DTm + atpm => ADPm + DTMPm  (cytoplasm)

769. TK2a
   DUm + atpm => ADPm + DUMPm  (cytoplasm)

770. RI5Pb
   RIBFLAVm + atpm => ADPm + FMNm  (cytoplasm)

771. FMNb
   FMNm + atpm => FADm + PPIm  (cytoplasm)

772. HPG21
   PPIm => 2 PIm  (cytoplasm)

773. CDS2
   CTPm + PAm <=> CDPDGm + PPIm  (cytoplasm)

774. ASC1
   CDPDGm + GL3Pm <=> CMPm + PGPm  (cytoplasm)

775. MITTRA13
   CMPm <=> CMP  (cytoplasm)

776. ASC2
   PGPm => PGm + PIm  (cytoplasm)

777. CRLS
   CDPDGm + PGm => CLm + CMPm  (cytoplasm)

778. PLD
   CLm => PAm + PGm  (cytoplasm)

779. FACTRA28
   PA <=> PAm  (cytoplasm)

780. FACTRA23
   FAD + FMNm => FADm + FMN  (cytoplasm)

781. FMNa
   FMN + ATP C10H12N5O13P3 => FAD + PPi  (cytoplasm)

782. ACP5
   FMN => PI + RIBFLAV  (cytoplasm)

783. RI5Pa
   RIBFLAV + ATP C10H12N5O13P3 => ADP + FMN  (cytoplasm)

784. FACTRA24
   RIBFLAV <=> RIBFLAVm  (cytoplasm)

785. SLC25A4
   ADP + PI + atpm => ADPm + Hm + PIm + ATP C10H12N5O13P3  (cytoplasm)

786. HMGCLb
   H3MCOAm => ACCOAm + ACTACm  (cytoplasm)

787. DBT2
   ACCOAm + HISTM => COAm + bAAIM  (cytoplasm)

788. PC3
   ACCOAm + GA1Pm => COAm + NAGA1Pm  (cytoplasm)

789. FFEM01
   ACCOAm + BACOAm => OHCOAm  (cytoplasm)

790. FACTRA26
   H3MCOA <=> H3MCOAm  (cytoplasm)

791. MITTRA22
   T3P2m => T3P2  (cytoplasm)

792. ITPKA
   TPI + ATP C10H12N5O13P3 => ADP + MI1345P  (cytoplasm)

793. INPa
   MI1345P => MI134P + PI  (cytoplasm)

794. INPP1b
   MI134P => MI34P + PI  (cytoplasm)

795. MINPP1
   H2O + MI1345P => PI + TPI  (cytoplasm)

796. IPMKa
   TPI + ATP C10H12N5O13P3 => ADP + MI1456P  (cytoplasm)

797. IPMKb
   MI1456P + ATP C10H12N5O13P3 => ADP + INPP  (cytoplasm)

798. AKT2
   INPP + ATP C10H12N5O13P3 => ADP + INHP  (cytoplasm)

799. INP
   TPI => MI14P + PI  (cytoplasm)

800. INPP1a
   MI14P => MI4P + PI  (cytoplasm)

801. IMPA1a
   MI4P => MYOI + PI  (cytoplasm)

802. MIOX
   MYOI + O2 <=> GNA + H2O  (cytoplasm)

803. GUSBb
   Bilirubin beta-diglucuronide + 2 H2O + 6 H <=> D-Urobilinogen + 2 GNA  (cytoplasm)

804. PPAP2b
   PA => DAGLY + PI  (cytoplasm)

805. PPAP2a
   H2O + PA => DAGLY + PI  (cytoplasm)

806. PISC
   PS => CO2 + PE  (cytoplasm)

807. PSS2
   PE + SER => ETHAM + PS  (cytoplasm)

808. CHOK
   ETHAM + ATP C10H12N5O13P3 => ADP + PETHAM  (cytoplasm)

809. PC1
   CTP + PETHAM => CDPETN + PPi  (cytoplasm)

810. PETPa
   H2O + PETHAM => ETHAM + PI  (cytoplasm)

811. PLA2G1B
   PE => AGPE + FA  (cytoplasm)

812. PLD1a
   PE => ETHAM + PA  (cytoplasm)

813. SOAT1
   0.025 C140ACP + 0.165 C160ACP + 0.066 C161ACP + 0.099 C180ACP + 0.559 C181ACP + 0.005 C182ACP + 0.045 C201ACP + 0.018 C202ACP + 0.009 C203ACP + 0.008 C221ACP + CHOL <=> CHOLEST + COA  (cytoplasm)

814. CELa
   CHOLEST => CHOL + FA  (cytoplasm)

815. CYP7B14
   CHOL + NADPH + O2 => CHOLE + NADP  (cytoplasm)

816. CYP7A1
   CHOL + NADPH + O2 => HCHOL + NADP  (cytoplasm)

817. DHCR7b
   CHOL + NAD <=> DCHOL + H + NADH  (cytoplasm)

818. SC5D
   LTST + O2 <=> DCHOL + H2O2  (cytoplasm)

819. DHCR7a
   DCHOL + NADPH => CHOL + NADP  (cytoplasm)

820. FFB04
   C181ACP + H2O => ACP + C181  (cytoplasm)

821. FFAM39
   C181 + COA + ATP C10H12N5O13P3 <=> AMP + ODECOA + PPi  (cytoplasm)

822. FFB51
   C181ACP + H2O => ACP + C181  (cytoplasm)

823. GFAS
   0.025 C140ACP + 0.165 C160ACP + 0.066 C161ACP + 0.099 C180ACP + 0.559 C181ACP + 0.005 C182ACP + 0.045 C201ACP + 0.018 C202ACP + 0.009 C203ACP + 0.008 C221ACP => ACP + FA  (cytoplasm)

824. MITTRA34
   C181ACP <=> C181ACPm  (cytoplasm)

825. FFB40
   ACACP + 8 MALACP + 14 NADPH => 8 ACP + C182ACP + 8 CO2 + 14 NADP  (cytoplasm)

826. FFB52
   C182ACP + H2O => ACP + C182  (cytoplasm)

827. FFAM38
   C182 + COA + ATP C10H12N5O13P3 <=> AMP + OCDYCACOA + PPi  (cytoplasm)

828. FFB41
   ACACP + 9 MALACP + 17 NADPH => 9 ACP + C201ACP + 9 CO2 + 17 NADP  (cytoplasm)

829. FFB42
   ACACP + 9 MALACP + 16 NADPH => 9 ACP + C202ACP + 9 CO2 + 16 NADP  (cytoplasm)

830. FFB43
   ACACP + 9 MALACP + 15 NADPH => 9 ACP + C203ACP + 9 CO2 + 15 NADP  (cytoplasm)

831. FFB44
   ACACP + 10 MALACP + 19 NADPH => 10 ACP + C221ACP + 10 CO2 + 19 NADP  (cytoplasm)

832. FFB48
   ACACP + 6 MALACP + 11 NADPH => 6 ACP + C141ACP + 6 CO2 + 11 NADP  (cytoplasm)

833. FFB08
   C141ACP + H2O => ACP + C141  (cytoplasm)

834. FFAM37
   C141 + COA + ATP C10H12N5O13P3 <=> AMP + PPi + TECOA  (cytoplasm)

835. MITTRA30
   C141ACP <=> C141ACPm  (cytoplasm)

836. FFB49
   ACACP + 7 MALACP + 13 NADPH => 7 ACP + C161ACP + 7 CO2 + 13 NADP  (cytoplasm)

837. FFB50
   C161ACP + H2O => ACP + C161  (cytoplasm)

838. FFAM36
   C161 + COA + ATP C10H12N5O13P3 <=> AMP + PALOCOA + PPi  (cytoplasm)

839. MITTRA32
   C161ACP <=> C161ACPm  (cytoplasm)

840. FFB07
   C180ACP + H2O => ACP + C180  (cytoplasm)

841. FFAM07
   C180 + COA + ATP C10H12N5O13P3 <=> AMP + PPi + STCOA  (cytoplasm)

842. MITTRA33
   C180ACP <=> C180ACPm  (cytoplasm)

843. EHHADH6
   H2O + MACOA <=> HIBCOA  (cytoplasm)

844. ADPNb
   HIBCOA <=> Poly-beta-hydroxybutyrate  (cytoplasm)

845. DDHD1
   H2O + Poly-beta-hydroxybutyrate <=> 3BUT  (cytoplasm)

846. HIBCHb
   H2O + HIBCOA => COA + HIB  (cytoplasm)

847. FFAM11
   HIBCOA <=> CROCOA + H2O  (cytoplasm)

848. EHHADH1
   MACOA => HMBCOA  (cytoplasm)